ALG9 (asparagine-linked glycosylation 9, alpha-1,2-mannosyltransferase homolog (S. cerevisiae))
Signalling relations curated in SPIKE. Organism: Homo sapiens.

- Interacts with: H2AX (IP) [PMID 16189514]